Curated chemical-gene interactions, Comparative Toxicogenomics Database
Organism: Homo sapiens

Effects on cell and tissue processes:
- the compound results in increased cellular response to DNA damage stimulus, in Lymphocytes (PMID 26856714)
- the compound results in increased cellular response to DNA damage stimulus, in Lung, Cell Line (PMID 26856714)
- the compound results in increased cellular response to DNA damage stimulus, in Mouth, Cell Line (PMID 26856714)

Compound: (4-methoxyphenyl)(1-pentyl-1H-indol-3-yl)methanone (MeSH C568442)
